Source: MetaCyc pathway diagram

Processes:
1. H2O + melibiose => D-galactopyranose + D-glucopyranose
   catalysed by: AgaSK; GalA (inhibited by Fe2+, Cu2+); MelA (needs or is activated by a thiol, Mn2+, NAD+, 2-mercaptoethanol) (inhibited by 5-amino-5-deoxy-D-galactopyranoside, p-hydroxymercuribenzoate, Zn2+, Cd2+, Ni2+, 1,5-dideoxy-1,5-imino-D-galactitol, Sn2+)

The pathway described above is: melibiose degradation

Identifier: PWY0-1301
